Curated chemical-gene interactions, Comparative Toxicogenomics Database
Organism: Homo sapiens

Effects on cell and tissue processes:
- [sodium arsenite affects heterocycle metabolic process] which results in decreased abundance of the compound, in Hep G2 Cells (PMID 38734222)

Compound: gulonolactone (MeSH C007895)
